# References for The Self-Assembled Alkyl-Ureido-Trianglamine Artificial Water Channel (AWC2) Family (TC 1.D.294)

Andrei, I.M., A. Chaix, B.T. Benkhaled, R. Dupuis, C. Gomri, E. Petit, M. Polentarutti, A. van der Lee, M. Semsarilar, and M. Barboiu. (2023). Selective Water Pore Recognition and Transport through Self-Assembled Alkyl-Ureido-Trianglamine Artificial Water Channels. J. Am. Chem. Soc. 145: 21213-21221.